GUCY2C homotrimer
Homo sapiens, CORUM

Guanylyl cyclase (GC) C is a member of the family of receptor guanylyl cyclases. GC-C (= GUCY2C) is found predominantly in the intestine. ATP interacts directly with GC-C, stabilizing its active conformation and the activation of GC-C may occur in the absence of other specific regulatory factors. Specific ligands for GC-C are the Escherichia coli heat-stable enterotoxin (STa) and guanylin, a STa-like peptide derived from a large precursor protein synthesized in intestinal epithelial cells (PMID: 8103520). GC-C, like the other membrane bound cyclases GC-A and GC-B, contains an extracellular receptor domain, an intracellular protein kinase-like domain, and a guanylyl cyclase domain in one polypeptide chain (PMID: 8103520).

Synonyms: GC-C trimer
Functions: guanylate cyclase activity; ATP binding; protein homotrimerization
Drugs: Linaclotide is a potent and selective GC-C (GUCY2C) agonist. It inhibited in vitro STa binding to intestinal mucosal membranes from wt mice in a concentration-dependent manner and stimulated fluid secretion and cGMP accumulation in intestinal loops (PMID: 20307554). Plecanatide-mediated activation of guanylate cyclase-C (GUCY2C) signaling produced a statistically significant reduction in the formation of inflammation-driven polypoid, flat and indeterminate dysplasias in mice. It decreased secretion of pro-inflammatory cytokines (IL-6, IL1 TNF), chemokines (MIP-1, IP-10) and growth factors (GCSF and GMCSF) from colon explants derived from mice with acute DSS-induced inflammation.
Cell line: HEK293 cells
Purification: cosedimentation through density gradient; far western blotting; electrophoretic mobility-based method
Reference: PMID 7911466

Subunits (1):
- GUCY2C (guanylate cyclase 2C): Guanylyl cyclase C; 3 copies
